DNMT3A (DNA (cytosine-5-)-methyltransferase 3 alpha)
Signalling relations curated in SPIKE. Organism: Homo sapiens.

- Member of: DNMT3 (complex)
- Upstream: MIR143 inhibits (-) DNMT3A. Luciferase activity assay [Ng 2009, PMID 19638978]
- Upstream: MIR29A inhibits (-) DNMT3A. quantitative RT-PCR [Fabbri 2007, PMID 17890317]
- Upstream: MIR29C inhibits (-) DNMT3A. quantitative RT-PCR [Fabbri 2007, PMID 17890317]
- Upstream: EHMT2 activates (+) DNMT3A by physical interaction [Cedar 2009, PMID 19308066]
- Upstream: miR-29 inhibits (-) DNMT3A [Fabbri 2007, PMID 17890317]
- Upstream: TDG inhibits (-) DNMT3A by physical interaction [Li 2007, PMID 17175537]
- Downstream: DNMT3A activates (+) TDG by physical interaction [Li 2007, PMID 17175537]
- Interacts with: EED (Y2H) [PMID 17145710]; SETDB1 (Y2H) [PMID 16682412, 17145710, 17577629]; EZH2 (Y2H) [PMID 17145710]; MYC-MAX-MIZ1 (IP) [PMID 15616584]; UBE2I (IP) [PMID 16713569]; HDAC1 (Y2H) [PMID 11350943, 16682412]; EHMT2 [PMID 19308066]